Pathway figure: Role of IAPs in DNA damage response
Paper: The Inhibitor of Apoptosis (IAPs) in Adaptive Response to Cellular Stress. Arthur Marivin, et al. Cells. 2012 Dec;1(4):711-737. PMC3901146, F3
Possible Homo sapiens genes, matched automatically to the figure's text: FADD, XIAP, TRAF6, ATM, TAB2, MDM2
Possible Mus musculus genes, matched automatically to the figure's text: Fadd, Xiap, Traf6, Atm, Tab2, Mdm2

Caption: Role of IAPs in DNA damage response. Genotoxic stress-induced DNA strand breaks are very quickly detected by sensor molecules that activate cell cycle checkpoints and DNA repair mechanisms. They also induce IRES-dependent up-regulation of XIAP and cIAP1. MDM2 is dephosphorylated and exported from the nucleus to the cytoplasm where it physically interacts and stimulates XIAP IRES. cIAP1 and XIAP are regulators of DNA damage-mediated NF-κB activating pathway. The sensor protein ATM is translocated from the nucleus to the cytoplasm where it interacts with TRAF6 and favors its Ubc13-mediated K63 ubiquitination. These Ub chains are a signal for the recruitment of cIAP1, TAB2/TAK1 complex and IKK complex. TAK1 induces the phosphylation of IKKβ, cIAP1 mediates IKKγ mono-ubiquitination while LUBAC induces its linear ubiquitination. All of these post-translational modifications are required for NF-κB activation. XIAP controls this process by regulating TAK1 activation and association with the IKK complex. An auto-ubiquitination and degradation of cIAPs and XIAP have also been described, allowing the assembly of Ripoptosome leading to caspase-dependent or independent cell death. UPS: ubiquitin-proteasome system.
